A lipid-related gene of Danio rerio (LIPID MAPS Proteome Database).

Similarity: Belongs to the AB hydrolase superfamily. Lipase family.
GO function: hydrolase activity, acting on ester bonds (IEA)
GO process: lipid catabolic process (IEA); response to hypoxia (IDA)
Domains: Alpha/Beta hydrolase fold; Alpha/beta hydrolase fold-1; Lipase, eukaryotic; Partial AB-hydrolase lipase domain

The entry described above is lipf, lipase, gastric (Danio rerio).